MNXR193256: aldehyde ferredoxin oxidoreductase

Reaction: glutaraldehyde (MNXM11699) + 2 an oxidized ferredoxin [iron-sulfur] cluster (MNXM178) + H2O (WATER) = 5-oxopentanoate (MNXM1410) + 2 a reduced ferredoxin [iron-sulfur] cluster (MNXM169) + 3 H(+) (MNXM1)
Mass and charge balanced.
Compounds:
- glutaraldehyde (MNXM11699; chebi:64276), C5H8O2, charge 0, SMILES O=CCCCC=O
- an oxidized ferredoxin [iron-sulfur] cluster (MNXM178; metacycM:Oxidized-ferredoxins), Fe2S2*8, charge 2, SMILES [*][*][Fe+3]1([*][*])[S-2][Fe+3]([*][*])([*][*])[S-2]1
- H2O (WATER; mnx:WATER), H2O, charge 0, SMILES [H]O[H]
- 5-oxopentanoate (MNXM1410; chebi:16120), C5H7O3, charge -1, SMILES O=CCCCC(=O)[O-]
- a reduced ferredoxin [iron-sulfur] cluster (MNXM169; metacycM:Reduced-ferredoxins), Fe2S2*8, charge 1, SMILES [*][*][Fe+2]1([*][*])[S-2][Fe+3]([*][*])([*][*])[S-2]1
- H(+) (MNXM1; mnx:PROTON), H, charge 1, SMILES [H+]
EC numbers: 1.2.7.5 (aldehyde ferredoxin oxidoreductase)

The same reaction in each source database:
- MetaCyc RXN-21607: glutaraldehyde + H2O + 2 an oxidized ferredoxin [iron-sulfur] cluster => glutarate semialdehyde + 3 H+ + 2 a reduced ferredoxin [iron-sulfur] cluster
